diallyl disulfide
Rattus norvegicus, Comparative Toxicogenomics Database, MeSH C028009

Diallyl disulfide results in increased expression of mRNA:
- Exo1, Hspa1a, Id1, Id2, Klf2, Nfkbia (PMID 31077537)

Diallyl disulfide results in increased expression of protein:
- Cyp1a1, Cyp1a2, Cyp3a2 (PMID 16000231)

Diallyl disulfide results in decreased expression of protein:
- Bcl2 (PMID 16052692)
- Cyp2e1 (PMID 16000231)

Diallyl disulfide results in decreased expression of mRNA:
- Dus2, Hsph1 (PMID 31077537)

Diallyl disulfide results in increased phosphorylation of protein:
- Mapk1, Mapk3 (PMID 17263507)

Diallyl disulfide results in increased activity of protein:
- Nqo1, Ugt1a1 (PMID 8339252)

Interactions in context:
- diallyl disulfide inhibits the reaction [Cadmium results in increased expression of BAX protein] (PMID 39536426)
- diallyl disulfide inhibits the reaction [Cadmium results in decreased expression of BCL2 protein] (PMID 39536426)
- diallyl disulfide inhibits the reaction [Cadmium results in increased cleavage of CASP3 protein] (PMID 39536426)
- diallyl disulfide inhibits the reaction [Ethanol results in increased expression of CASP3 protein] (PMID 24972622)
- diallyl disulfide inhibits the reaction [Carbon Tetrachloride results in decreased activity of CAT protein] (PMID 24293383)
- diallyl disulfide inhibits the reaction [Ethanol results in decreased activity of CAT protein] (PMID 24972622)
- [Cadmium Chloride co-treated with diallyl disulfide] results in decreased expression of CCNC mRNA (PMID 31077537)
- [Cadmium Chloride co-treated with diallyl disulfide] results in decreased expression of CDHR1 mRNA (PMID 31077537)
- [Cadmium Chloride co-treated with diallyl disulfide] results in decreased expression of CDKAL1 mRNA (PMID 31077537)
- [Cadmium Chloride co-treated with diallyl disulfide] results in decreased expression of CDKN2B mRNA (PMID 31077537)
- diallyl disulfide inhibits the reaction [Cadmium results in decreased expression of CYGB protein] (PMID 39536426)
- [Cadmium Chloride co-treated with diallyl disulfide] results in increased expression of DBR1 mRNA (PMID 31077537)
- [Cadmium Chloride co-treated with diallyl disulfide] results in decreased expression of DUS2 mRNA (PMID 31077537)
- [Cadmium Chloride co-treated with diallyl disulfide] results in increased expression of EXO1 mRNA (PMID 31077537)
- [Cadmium Chloride co-treated with diallyl disulfide] results in decreased expression of FOSL1 mRNA (PMID 31077537)
- diallyl disulfide inhibits the reaction [Cadmium results in decreased expression of FSHB protein] (PMID 39536426)
- diallyl disulfide inhibits the reaction [Carbon Tetrachloride results in decreased expression of GCLC mRNA] (PMID 24293383)
- diallyl disulfide inhibits the reaction [Carbon Tetrachloride results in increased activity of GPT protein] (PMID 24293383)
- [Cadmium Chloride co-treated with diallyl disulfide] results in decreased expression of GRHL1 mRNA (PMID 31077537)
- diallyl disulfide inhibits the reaction [Carbon Tetrachloride results in decreased activity of GSR protein] (PMID 24293383)
- diallyl disulfide inhibits the reaction [Ethanol results in decreased activity of GSR protein] (PMID 24972622)
- [Cadmium Chloride co-treated with diallyl disulfide] results in increased expression of HES1 mRNA (PMID 31077537)
- [Carbon Tetrachloride co-treated with diallyl disulfide] results in increased expression of HMOX1 protein (PMID 24293383)
- diallyl disulfide inhibits the reaction [Carbon Tetrachloride results in decreased expression of HMOX1 mRNA] (PMID 24293383)
- [Cadmium Chloride co-treated with diallyl disulfide] results in decreased expression of HSPA1A mRNA (PMID 31077537)
- [Cadmium Chloride co-treated with diallyl disulfide] results in decreased expression of HSPH1 mRNA (PMID 31077537)
- [Cadmium Chloride co-treated with diallyl disulfide] results in increased expression of ID1 mRNA (PMID 31077537)
- [Cadmium Chloride co-treated with diallyl disulfide] results in increased expression of ID2 mRNA (PMID 31077537)
- [Cadmium Chloride co-treated with diallyl disulfide] results in increased expression of ID3 mRNA (PMID 31077537)
- diallyl disulfide inhibits the reaction [Cadmium results in increased expression of IL1B protein] (PMID 39536426)
- diallyl disulfide inhibits the reaction [Ethanol results in increased expression of IL6 protein] (PMID 24972622)
- [Cadmium Chloride co-treated with diallyl disulfide] results in decreased expression of ITGB1BP1 mRNA (PMID 31077537)
- diallyl disulfide inhibits the reaction [Cadmium results in increased phosphorylation of JAK1 protein] (PMID 39536426)
- [Cadmium Chloride co-treated with diallyl disulfide] results in increased expression of KLF2 mRNA (PMID 31077537)
- diallyl disulfide inhibits the reaction [Cadmium results in decreased expression of LHB protein] (PMID 39536426)
- [Cadmium Chloride co-treated with diallyl disulfide] results in increased expression of MALSU1 mRNA (PMID 31077537)
- 2-(2-amino-3-methoxyphenyl)-4H-1-benzopyran-4-one inhibits the reaction [diallyl disulfide results in increased phosphorylation of MAPK1 protein] (PMID 17263507)
- 2-(2-amino-3-methoxyphenyl)-4H-1-benzopyran-4-one inhibits the reaction [diallyl disulfide results in increased phosphorylation of MAPK3 protein] (PMID 17263507)
- [Cadmium Chloride co-treated with diallyl disulfide] results in decreased expression of MDM2 mRNA (PMID 31077537)
- [Cadmium Chloride co-treated with diallyl disulfide] results in increased expression of MOGS mRNA (PMID 31077537)
- diallyl disulfide inhibits the reaction [Carbon Tetrachloride results in decreased expression of and affects the localization of NFE2L2 protein] (PMID 24293383)
- [Cadmium Chloride co-treated with diallyl disulfide] results in increased expression of NFKBIA mRNA (PMID 31077537)
- diallyl disulfide inhibits the reaction [Ethanol results in increased expression of NOS2 protein] (PMID 24972622)
- diallyl disulfide inhibits the reaction [Carbon Tetrachloride results in decreased expression of NQO1 mRNA] (PMID 24293383)
- diallyl disulfide inhibits the reaction [Carbon Tetrachloride results in decreased expression of NQO1 protein] (PMID 24293383)
- [Cadmium Chloride co-treated with diallyl disulfide] results in decreased expression of PMP22 mRNA (PMID 31077537)
- [Cadmium Chloride co-treated with diallyl disulfide] results in decreased expression of PPP3CA mRNA (PMID 31077537)
- diallyl disulfide inhibits the reaction [Cadmium results in increased expression of RELA protein] (PMID 39536426)
- [Cadmium Chloride co-treated with diallyl disulfide] results in decreased expression of SESN2 mRNA (PMID 31077537)
- [Cadmium Chloride co-treated with diallyl disulfide] results in decreased expression of SFN mRNA (PMID 31077537)
- diallyl disulfide inhibits the reaction [Cadmium results in decreased expression of SIRT1 protein] (PMID 39536426)
- diallyl disulfide inhibits the reaction [Carbon Tetrachloride results in decreased expression of SOD1 mRNA] (PMID 24293383)
- [Cadmium Chloride co-treated with diallyl disulfide] results in decreased expression of STAG1 mRNA (PMID 31077537)
- diallyl disulfide inhibits the reaction [Cadmium results in increased phosphorylation of STAT3 protein] (PMID 39536426)
- [Cadmium Chloride co-treated with diallyl disulfide] results in decreased expression of SUMO1 mRNA (PMID 31077537)
- [Cadmium Chloride co-treated with diallyl disulfide] results in decreased expression of TFDP2 mRNA (PMID 31077537)
- diallyl disulfide inhibits the reaction [Cadmium results in increased expression of TLR4 protein] (PMID 39536426)
- diallyl disulfide inhibits the reaction [Cadmium results in increased expression of TNF protein] (PMID 39536426)
- diallyl disulfide inhibits the reaction [Ethanol results in increased expression of TNF protein] (PMID 24972622)
- [Cadmium Chloride co-treated with diallyl disulfide] results in decreased expression of TP53 mRNA (PMID 31077537)
- [Cadmium Chloride co-treated with diallyl disulfide] results in decreased expression of TSG101 mRNA (PMID 31077537)
- [Cadmium Chloride co-treated with diallyl disulfide] results in decreased expression of UBE2H mRNA (PMID 31077537)

Effects on cell and tissue processes:
- diallyl disulfide inhibits the reaction [Ethanol results in increased apoptotic process], in Gastric Mucosa (PMID 24972622)
- diallyl disulfide inhibits the reaction [Cadmium Chloride results in increased cell death], in Liver, Epithelial Cells, Cell Line (PMID 31077537)
- diallyl disulfide inhibits the reaction [[Cadmium results in increased detection of oxidative stress] which results in decreased abundance of Glutathione], in Testis (PMID 39536426)
- diallyl disulfide inhibits the reaction [[Cadmium results in increased detection of oxidative stress] which results in decreased superoxide dismutase activity], in Testis (PMID 39536426)
- diallyl disulfide inhibits the reaction [[Cadmium results in increased detection of oxidative stress] which results in increased abundance of Malondialdehyde], in Testis (PMID 39536426)
- diallyl disulfide inhibits the reaction [[Cadmium results in increased detection of oxidative stress] which results in increased abundance of Reactive Oxygen Species], in Testis (PMID 39536426)
- diallyl disulfide inhibits the reaction [Carbon Tetrachloride results in increased glutathione biosynthetic process], in Liver (PMID 24293383)
- diallyl disulfide results in increased glutathione biosynthetic process, in Liver (PMID 24293383)
- diallyl disulfide inhibits the reaction [[Ethanol affects glutathione metabolic process] which results in decreased abundance of Glutathione], in Stomach (PMID 24972622)
- diallyl disulfide inhibits the reaction [Ethanol results in decreased glutathione peroxidase activity], in Stomach (PMID 24972622)
- diallyl disulfide inhibits the reaction [Carbon Tetrachloride results in decreased glutathione transferase activity], in Liver (PMID 24293383)
- diallyl disulfide inhibits the reaction [Cadmium results in increased leukocyte migration involved in inflammatory response], in Seminiferous Tubules (PMID 39536426)
- diallyl disulfide inhibits the reaction [Ethanol results in increased leukocyte migration involved in inflammatory response], in Stomach (PMID 24972622)
- diallyl disulfide inhibits the reaction [Carbon Tetrachloride results in increased lipid catabolic process], in Liver (PMID 24293383)
- diallyl disulfide inhibits the reaction [[Ethanol results in increased lipid oxidation] which results in increased abundance of Malondialdehyde], in Stomach (PMID 24972622)
- diallyl disulfide inhibits the reaction [Cadmium affects spermatogenesis], in Seminiferous Tubules (PMID 39536426)
- diallyl disulfide inhibits the reaction [Cadmium results in decreased superoxide dismutase activity], in Testis (PMID 39536426)
- diallyl disulfide inhibits the reaction [Carbon Tetrachloride results in decreased superoxide dismutase activity], in Liver (PMID 24293383)
